Indole-3-acetate Inactivation (MetaCyc pathway class)

ModelSEED biochemistry holds 49 reactions in this class.

Broader classes: Inactivation; Activation/Inactivation/Interconversion

Pathways whose reactions all fall in this class (11):
- indole-3-acetate inactivation I (6 reactions)
- indole-3-acetate inactivation II (6 reactions)
- indole-3-acetate inactivation III (7 reactions)
- indole-3-acetate inactivation IV (7 reactions)
- indole-3-acetate inactivation IX (8 reactions)
- indole-3-acetate inactivation V (4 reactions)
- indole-3-acetate inactivation VI (7 reactions)
- indole-3-acetate inactivation VII (8 reactions)
- indole-3-acetate inactivation VIII (10 reactions)
- indole-3-acetate inactivation VIII (9 reactions)
- superpathway of indole-3-acetate conjugate biosynthesis (17 reactions)